S-adenosylmethioninamine biosynthesis in Acidithiobacillus ferrooxidans (strain ATCC 53993 / BNL-5-31) (Leptospirillum ferrooxidans (ATCC 53993))

Class: Amine and polyamine biosynthesis

Sub-pathway: S-adenosylmethioninamine from S-adenosyl-L-methionine
Step 1 of 1: S-adenosylmethionine decarboxylase proenzyme, gene speH (Lferr_0336), UniProt B5EL74, EC 4.1.1.50
  S-adenosyl-L-methionine + H(+) = S-adenosyl 3-(methylsulfanyl)propylamine + CO2 [RHEA:15981]
  Cofactors: pyruvate
  Function: Catalyzes the decarboxylation of S-adenosylmethionine to S-adenosylmethioninamine (dcAdoMet), the propylamine donor required for the synthesis of the polyamines spermine and spermidine from the diamine putrescine.
  Evidence for the pathway: by sequence model
